Regulation of autophagy enabled by lars1b Drer
GO-CAM causal activity model. Organism: Danio rerio.
Gene products: lars1b

Activities:
1. activity of lars1b [PMID 33863987]
   is causally upstream of or within regulation of autophagy [PMID 33863987]

2. activity of lars1b [PMID 33863987]
   is causally upstream of or within liver development [PMID 33863987]

3. activity of lars1b [PMID 33863987]
   is causally upstream of or within swimming behavior [PMID 33863987]
Other statements:
- lars1b
- liver development
- molecular_function
- regulation of autophagy